G cgb00520 in Corynebacterium glutamicum ATCC 13032
Subsystem of iCBG21FR (BioModels MODEL2102050001), a genome-scale metabolic model of Corynebacterium glutamicum ATCC 13032. It holds 24 reactions and 29 genes.

1. Phosphoribosylaminoimidazole carboxylase (AIRCr), EC 4.1.1.21
   5-amino-1-(5-phospho-D-ribosyl)imidazole + CO2 <-> 5-amino-1-(5-phospho-D-ribosyl)imidazole-4-carboxylate + H+  (cytosol)
   Genes: lcl_NC_006958_1_prot_WP_003858249_1_691 or (lcl_NC_006958_1_prot_WP_003858249_1_691 and lcl_NC_006958_1_prot_WP_011265608_1_688) or (lcl_NC_006958_1_prot_WP_003863574_1_721 and lcl_NC_006958_1_prot_WP_011265608_1_688)

2. N-acetylmannosamine 6-phosphate epimerase (AMANAPEr), EC 5.1.3.9
   N-Acetyl-D-mannosamine 6-phosphate <-> N-Acetyl-D-glucosamine 6-phosphate  (cytosol)
   Genes: lcl_NC_006958_1_prot_WP_011015278_1_2526

3. Phosphoacetylglucosamine mutase (ACGAMPM), EC 5.4.2.3
   N-Acetyl-D-glucosamine 6-phosphate <-> N-Acetyl-D-glucosamine 1-phosphate  (cytosol)
   Genes: lcl_NC_006958_1_prot_WP_011013744_1_562

4. UDP-N-acetylglucosamine diphosphorylase (UAGDP), EC 2.7.7.23
   UTP + H+ + N-Acetyl-D-glucosamine 1-phosphate -> UDP-N-acetyl-D-glucosamine + Diphosphate  (cytosol)
   Genes: lcl_NC_006958_1_prot_WP_011013993_1_917

5. UDP-N-acetylglucosamine 1-carboxyvinyltransferase (UAGCVT), EC 2.5.1.7
   Phosphoenolpyruvate + UDP-N-acetyl-D-glucosamine -> Phosphate + UDP-N-acetyl-3-O-(1-carboxyvinyl)-D-glucosamine  (cytosol)
   Genes: lcl_NC_006958_1_prot_WP_011013592_1_347 or lcl_NC_006958_1_prot_WP_011015212_1_2437

6. UDP-N-acetylenolpyruvoylglucosamine reductase (UAPGR), EC 1.3.1.98
   H+ + UDP-N-acetyl-3-O-(1-carboxyvinyl)-D-glucosamine + NADPH -> UDP-N-acetylmuramate + NADP+  (cytosol)
   Genes: lcl_NC_006958_1_prot_WP_003855492_1_388 or lcl_NC_006958_1_prot_WP_011013593_1_348

7. N-acetylglucosamine-6-phosphate deacetylase (AGDC), EC 3.5.1.25
   H2O + N-Acetyl-D-glucosamine 6-phosphate -> Acetate + D-Glucosamine 6-phosphate  (cytosol)
   Genes: lcl_NC_006958_1_prot_WP_011265984_1_2523

8. Glucosamine-6-phosphate deaminase (G6PDA), EC 3.5.99.6
   H2O + D-Glucosamine 6-phosphate -> Ammonium + D-Fructose 6-phosphate  (cytosol)
   Genes: lcl_NC_006958_1_prot_WP_011015274_1_2522

9. Glutamine-fructose-6-phosphate transaminase (GF6PTA), EC 2.6.1.16
   L-Glutamine + D-Fructose 6-phosphate -> L-Glutamate + D-Glucosamine 6-phosphate  (cytosol)
   Genes: lcl_NC_006958_1_prot_WP_011015000_1_2155

10. Mannose-6-phosphate isomerase (MAN6PI), EC 5.3.1.8
   D-Mannose 6-phosphate <-> D-Fructose 6-phosphate  (cytosol)
   Genes: lcl_NC_006958_1_prot_WP_011013865_1_723

11. Glucose-6-phosphate isomerase (PGI), EC 5.3.1.9
   D-Glucose 6-phosphate <-> D-Fructose 6-phosphate  (cytosol)
   Genes: lcl_NC_006958_1_prot_WP_011013928_1_827

12. Glucosamine-1-phosphate N-acetyltransferase (G1PACT), EC 2.3.1.4, 2.3.1.157
   D-Glucosamine 1-phosphate + Acetyl-CoA -> CoA + H+ + N-Acetyl-D-glucosamine 1-phosphate  (cytosol)
   Genes: lcl_NC_006958_1_prot_WP_011013993_1_917

13. Galactokinase (GALKr), EC 2.7.1.6
   ATP + D-Galactose <-> Alpha-D-Galactose 1-phosphate + H+ + ADP  (cytosol)
   Genes: lcl_NC_006958_1_prot_WP_003856970_1_2121

14. UTP-glucose-1-phosphate uridylyltransferase (irreversible) (GALUi), EC 2.7.7.9, 2.7.7.64
   H+ + UTP + D-Glucose 1-phosphate -> Diphosphate + UDPglucose  (cytosol)
   Genes: lcl_NC_006958_1_prot_WP_003858460_1_857

15. UDPglucose 4-epimerase (UDPG4E), EC 5.1.3.2
   UDPglucose <-> UDPgalactose  (cytosol)
   Genes: lcl_NC_006958_1_prot_WP_011013564_1_319 or lcl_NC_006958_1_prot_WP_011014754_1_1820 or lcl_NC_006958_1_prot_WP_011265533_1_342

16. UDPglucose 6-dehydrogenase (UDPGD), EC 1.1.1.22
   2 NAD+ + H2O + UDPglucose -> 2 NADH + UDP-D-glucuronate + 3 H+  (cytosol)
   Genes: lcl_NC_006958_1_prot_WP_011013598_1_353 or lcl_NC_006958_1_prot_WP_162467876_1_2720

17. Glucose-1-phosphate adenylyltransferase (GLGC), EC 2.7.7.27
   ATP + H+ + D-Glucose 1-phosphate -> Diphosphate + ADPglucose  (cytosol)
   Genes: lcl_NC_006958_1_prot_WP_011014133_1_1085

18. Mannose 1 phosphate guanylyltransferase (MAN1PT), EC 2.7.7.13
   GTP + H+ + D-Mannose 1-phosphate -> GDP-D-mannose + Diphosphate  (cytosol)
   Genes: lcl_NC_006958_1_prot_WP_011013863_1_717

19. Mannose-1-phosphate guanylyltransferase (GDP) (MAN1PT2), EC 2.7.7.22
   GDP + H+ + D-Mannose 1-phosphate -> GDP-D-mannose + Phosphate  (cytosol)
   Genes: lcl_NC_006958_1_prot_WP_011013863_1_717

20. Phosphoglucomutase (PGMT), EC 5.4.2.5, 5.4.2.8, 5.4.2.2
   D-Glucose 1-phosphate <-> D-Glucose 6-phosphate  (cytosol)
   Genes: lcl_NC_006958_1_prot_WP_011014410_1_1465 or lcl_NC_006958_1_prot_WP_011015199_1_2420

21. PPGKr
   D-Glucose 6-phosphate + H2O -> D-Glucose + Phosphate  (cytosol)
   Genes: lcl_NC_006958_1_prot_WP_011014747_1_1809

22. Hexokinase (D-glucose:ATP) (HEX1), EC 2.7.1.1, 2.7.1.2
   ATP + D-Glucose -> H+ + ADP + D-Glucose 6-phosphate  (cytosol)
   Genes: lcl_NC_006958_1_prot_WP_011014942_1_2078

23. Phosphomannomutase (PMANM), EC 5.4.2.8
   D-Mannose 1-phosphate <-> D-Mannose 6-phosphate  (cytosol)
   Genes: lcl_NC_006958_1_prot_WP_003858287_1_663 or lcl_NC_006958_1_prot_WP_003863574_1_721 or lcl_NC_006958_1_prot_WP_011013744_1_562

24. UDPglucose 4-epimerase (UDG4EP)
   DTDPglucose <-> Dtdp-galactose  (cytosol)
   Genes: lcl_NC_006958_1_prot_WP_011013564_1_319

Genes: lcl_NC_006958_1_prot_WP_011013744_1_562, lcl_NC_006958_1_prot_WP_011265984_1_2523, lcl_NC_006958_1_prot_WP_003858249_1_691, lcl_NC_006958_1_prot_WP_011265608_1_688, lcl_NC_006958_1_prot_WP_003863574_1_721, lcl_NC_006958_1_prot_WP_011015278_1_2526, lcl_NC_006958_1_prot_WP_011013993_1_917, lcl_NC_006958_1_prot_WP_011015274_1_2522, lcl_NC_006958_1_prot_WP_003856970_1_2121, lcl_NC_006958_1_prot_WP_003858460_1_857, lcl_NC_006958_1_prot_WP_011015000_1_2155, lcl_NC_006958_1_prot_WP_011014133_1_1085, lcl_NC_006958_1_prot_WP_011014942_1_2078, lcl_NC_006958_1_prot_WP_011013863_1_717, lcl_NC_006958_1_prot_WP_011013865_1_723, lcl_NC_006958_1_prot_WP_011013928_1_827, lcl_NC_006958_1_prot_WP_011014410_1_1465, lcl_NC_006958_1_prot_WP_011015199_1_2420, lcl_NC_006958_1_prot_WP_003858287_1_663, lcl_NC_006958_1_prot_WP_011014747_1_1809, lcl_NC_006958_1_prot_WP_011013592_1_347, lcl_NC_006958_1_prot_WP_011015212_1_2437, lcl_NC_006958_1_prot_WP_003855492_1_388, lcl_NC_006958_1_prot_WP_011013593_1_348, lcl_NC_006958_1_prot_WP_011013564_1_319, lcl_NC_006958_1_prot_WP_011014754_1_1820, lcl_NC_006958_1_prot_WP_011265533_1_342, lcl_NC_006958_1_prot_WP_011013598_1_353, lcl_NC_006958_1_prot_WP_162467876_1_2720